ARRDC2 (Homo sapiens): relations recorded in Comparative Toxicogenomics Database
This database curates links between chemicals and genes. Its gene-to-gene pairs are inferred by rule, often only because both genes are linked to the same chemical, so the cited papers may not show a direct effect.

ARRDC2 has its expression controlled by INS [PMID 28628672]; NOG [PMID 27188386].
ARRDC2 is affected by 2,3,7,8-tetrachlorodibenzodioxine [PMID 17961207, 19465110, 19770486, 20106945, 29704546]; 3-isobutyl-1-methyl-7H-xanthine [PMID 28628672]; 5-aza-2'-deoxycytidine [PMID 23300844]; CH-223191 [PMID 29704546]; N(alpha)-methyl-L-tryptophan [PMID 31054353]; Zinc deficiency [PMID 18593933]; acrylamide [PMID 32763439]; aflatoxin B1 [PMID 27153756, 30157460]; all-trans-retinoic acid [PMID 23724009, 33167477]; aristolochic acid A [PMID 33212167]; azathioprine [PMID 22623647]; benzene [PMID 19162166]; benzo[a]pyrene [PMID 19770486, 20106945, 21569818, 22228805, 26238291, 27195522 and 2 more]; bisphenol A [PMID 28628672]; bisphenol F [PMID 28628672]; cadmium atom [PMID 29741670]; cisplatin [PMID 23300844]; copper(II) sulfate [PMID 19549813]; cyclosporin A [PMID 20106945, 25562108]; dexamethasone [PMID 28628672]; diazinon [PMID 22964155]; dorsomorphin [PMID 27188386]; indometacin [PMID 28628672]; lead(0) [PMID 28903495]; menadione [PMID 20044591].
ARRDC2 is affected by mercury dibromide [PMID 26272509, 27188386]; methyl methanesulfonate [PMID 23649840]; niclosamide [PMID 36318118]; phenylmercury acetate [PMID 26272509, 27188386]; quercetin [PMID 21632981]; sunitinib [PMID 31533062]; urethane [PMID 28818685]; valproic acid [PMID 29154799].